L-proline betaine,NADPH:oxygen oxidoreductase (formaldehyde-forming)
KEGG reaction R12512

[Equation]
Stachydrine + NADPH + H+ + Oxygen <=> N-Methyl-L-proline + Formaldehyde + NADP+ + H2O

[Compounds]
  H2O (C00001, H2O)
  NADPH (C00005, C21H30N7O17P3)
  NADP+ (C00006, C21H29N7O17P3)
  Oxygen (C00007, O2)
  Formaldehyde (C00067, CH2O)
  H+ (C00080, H)
  Stachydrine (C10172, C7H13NO2)
  N-Methyl-L-proline (C22223)

[Substrate-product pairs]
  Stachydrine / N-Methyl-L-proline (RC02349)

[Enzymes]
  stachydrine N-demethylase (EC 1.14.13.247)

[Cross-references]
  RHEA: 19360
